phenylacetate 2-hydroxylase
EC 1.14.14.54
Class: Oxidoreductases > Acting on paired donors, with incorporation or reduction of molecular oxygen > With reduced flavin or flavoprotein as one donor, and incorporation of one atom of oxygen into the other donor
Systematic name: phenylacetate,[reduced NADPH---hemoprotein reductase]:oxygen oxidoreductase (2-hydroxylating)
Also called: CYP504; phaA (gene name)

[Reaction]
* phenylacetate + [reduced NADPH---hemoprotein reductase] + O2 = (2-hydroxyphenyl)acetate + [oxidized NADPH---hemoprotein reductase] + H2O

[Reactions in KEGG]
* Phenylacetic acid + [Reduced NADPH---hemoprotein reductase] + Oxygen <=> 2-Hydroxyphenylacetate + [Oxidized NADPH---hemoprotein reductase] + H2O (R05487)

[Substrates]
* phenylacetate; [reduced NADPH---hemoprotein reductase]; O2

[Products]
* 2-hydroxyphenylacetate; [oxidized NADPH---hemoprotein reductase]; H2O

[Pathways]
* Phenylalanine metabolism (map00360)
* Styrene degradation (map00643)
* Metabolic pathways (map01100)
* Microbial metabolism in diverse environments (map01120)

[Comment]
* This cytochrome P-450 (heme-thiolate) enzyme, found in Aspergillus nidulans, is involved in the degradation of phenylacetate.

[Orthologs]
* phenylacetate 2-hydroxylase (PHAA, PHACA, K10437)

[History]
* EC 1.14.14.54 created 2017

[References]
* Mingot JM et al. Disruption of phacA, an Aspergillus nidulans gene encoding a novel cytochrome P450 monooxygenase catalyzing phenylacetate 2-hydroxylation, results in penicillin overproduction. J Biol Chem 274:14545-50 (1999) PMID:10329644
* Rodriguez-Saiz M et al. Reduced function of a phenylacetate-oxidizing cytochrome p450 caused strong genetic improvement in early phylogeny of penicillin-producing strains. J Bacteriol 183:5465-71 (2001) PMID:11544206
